Protein: NCAM1 (neural cell adhesion molecule 1)
Species: Homo sapiens
Database: PhosphoSitePlus regulatory sites
Protein type: Cell adhesion; Membrane protein, GPI anchor; Membrane protein, integral; Motility/polarity/chemotaxis
UniProt: P13591-1

Modified sites with a known effect (3):
- Y744 phosphorylation: VVVDITCyFLNKCGL | process: cell growth, altered | note: phosphorylation of this residue plays a role in the FGFR1- mediated cell signaling | PMID 15313190
- S774 phosphorylation: AAFSKDEsKEPIVEV | function: phosphorylation | process: cell growth, induced | note: CREB phosphorylation and activation | PMID 22419107
- T803 phosphorylation: HTEPNETtPLTEPEK | process: endocytosis, induced; cell growth, inhibited | note: shorter neurite outgrowth | PMID 28193531
